Vps4b (MGI:MGI:1100499)
Organism: Mus musculus
Type: Gene Ontology causal activity model

Annotated activities:
- Vps4b has ATP hydrolysis activity [PMID 11563910]
- Vps4b acts causally upstream of or within endosome organization [PMID 10637304]
- Vps4b acts causally upstream of or within potassium ion transport [PMID 8082782]
- Vps4b acts causally upstream of or within endosomal transport [PMID 11563910]
- Vps4b acts causally upstream of or within cholesterol transport [PMID 10637304]
- Vps4b has protein binding; input Vta1 [PMID 15173323]
- Vps4b has protein binding; input Chmp2a [PMID 15173323]
Other statements:
- Vps4b (located in cytosol) [PMID 10637304]
- Vps4b (located in endosome) [PMID 11563910]